MNXR164690: reaction in the MetaNetX namespace

Reaction: protostreptovaricin I + H2O = 3-methylprostreptovaricin
Mass and charge balanced.
Compounds:
- protostreptovaricin I (MNXM819251; metacycM:CPD-21859), C36H47NO9, charge 0, SMILES CC1=CC2=C3C(=O)C(C)=C(NC(=O)/C(C)=C/C=C\[C@@H](C)[C@H](O)[C@@H](C)[C@@H](O)[C@@H](C)[C@H](O)[C@H](C)[C@H](O)[C@H](C)/C=C(\C)C(=O)C3=C1O)C2=O
- H2O (WATER; mnx:WATER), H2O, charge 0, SMILES [H]O[H]
- 3-methylprostreptovaricin (MNXM819265; metacycM:CPD-21880), C36H49NO10, charge 0, SMILES CC1=C2NC(=O)/C(C)=C/C=C\[C@@H](C)[C@H](O)[C@@H](C)[C@@H](O)[C@@H](C)[C@H](O)[C@H](C)[C@H](O)[C@H](C)/C=C(\C)C(=O)C3=C(O)C(C)C(O)C(=C3C1=O)C2=O

The same reaction in each source database:
- MetaCyc RXN-20260: 3-methylprostreptovaricin => protostreptovaricin I + H2O
